Pathway figure: Proposed signaling pathways affected by SphK inhibitors
Paper: Inhibitors of Ceramide- and Sphingosine-Metabolizing Enzymes as Sensitizers in Radiotherapy and Chemotherapy for Head and Neck Squamous Cell Carcinoma. Yoshiaki Yura, et al. Cancers (Basel). 2020 Aug;12(8):2062. PMC7463798, Figure 3
Possible Homo sapiens genes, matched automatically to the figure's text: SPHK2, DES, MTOR, CTNNB1

Caption: Proposed signaling pathways affected by SphK inhibitors. (A) Safingol inhibits SphK, and increases sphingosine and dihydrosphingosine (DSph), but not ceramide. These increased sphingolipids may induce ER stress and ROS production, leading to apoptosis and/or autophagy. (B) FTY720 is phosphorylated by SphK2, resulting in p-FTY720, which extracellularly inhibits S1PR signaling. Intracellularly, FTY720 inhibits SphK1, activates PP2A, and suppresses Akt, Erk, c-Myc, and β-catenin. FTY720 also activates PKCδ through an NADPH-mediated pathway. (C) ABC294640 inhibits SphK2, and induces proteasomal degradation of SphK1 and dihydroceramide desaturase (DES). Accumulated dihydroceramide (DCer) can induce ER stress, up mark(triangle), increase by the inhibitor, and down mark (inverted triangle), decrease by the SphK inhibitor.
